PHOSPHO-DCUS-MONOMER (cpd29500) in ModelSEED biochemistry

Formed in:
- ATP + DCUS-MONOMER <=> ADP + PHOSPHO-DCUS-MONOMER (rxn27782)
Consumed in:
- DCUR-MONOMER + PHOSPHO-DCUS-MONOMER <=> CPLX0-7721 + DCUS-MONOMER (rxn28747)